# 5-Methylphenazine-1-carboxylate
KEGG compound C21295

[Properties]
* Formula: C14H11N2O2
* Exact mass: 239.0821
* Mol weight: 239.25

[Reactions]
* 5-Methylphenazine-1-carboxylate + NADH + Oxygen <=> Pyocyanine + NAD+ + CO2 + H2O (R11346, EC 1.14.13.218)
* S-Adenosyl-L-methionine + Phenazine-1-carboxylate + H+ <=> S-Adenosyl-L-homocysteine + 5-Methylphenazine-1-carboxylate (R11533, EC 2.1.1.327)

[Pathways]
* Phenazine biosynthesis (map00405)
* Metabolic pathways (map01100)
* Biosynthesis of secondary metabolites (map01110)

[Modules]
* Pyocyanine biosynthesis, chorismate => pyocyanine (M00835)

[Cross-references]
* PubChem: 318172275
